Organism: Homo sapiens

Complexes listed under this subunit:
1. [this subunit] x4 [PDB; PDB:1rx0]

Subunit: ACAD8